versicolorone (cpd22589) in ModelSEED biochemistry

formula C20H17O8, charge -1, mass 386.0; SMILES CC(=O)CCC(CO)=c1c(O)cc2c(O)c3c(c([O-])c2c1O)C(=O)CC(=O)C=3; InChIKey QGOCILIXRVSOJA-UHFFFAOYSA-M

Synonyms: 1,3,6,8-tetrahydroxy-2-[(2S)-1-hydroxy-5-oxohexan-2-yl]anthracene-5,10-dione

MetaCyc CPD-10169

Formed in:
- NADPH + H+ + hydroxyversicolorone <=> NADP + versicolorone (rxn25616)
Consumed in:
- NADPH + O2 + H+ + versicolorone => H2O + NADP + 9,10-Anthracenedione, 2-(3-(acetyloxy)-1-(hydroxymethyl)propyl)-1,3,6,8-tetrahydroxy-, (-)- (rxn25619)